Pathway figure: Genomic and transcriptomic insights into Achromobacter–Sphingobium co-colonization within polycyclic aromatic hydrocarbon-exposed bacterial communities
Paper: Genomic and transcriptomic insights into Achromobacter–Sphingobium co-colonization within polycyclic aromatic hydrocarbon-exposed bacterial communities. Mana Sato, et al. Microbiology (Reading). 2026;172(5). PMC13193623, F2

Caption: (a) Predicted functional gene clusters responsible for salicylic acid biotransformation in A. xylosoxidans strain KK8. (b) Proposed phenanthrene biodegradation pathway based on genomic information from S. barthaii strain KK22 and A. xylosoxidans strain KK8. Coloured arrows indicate the enzymes responsible for each biotransformation step, encoded by strain KK22 (blue) and strain KK8 (orange)
